Palmitoyl Coenzyme A
Homo sapiens, Comparative Toxicogenomics Database, MeSH D010171

Palmitoyl Coenzyme A results in decreased expression of mRNA:
- HNF4A, SHBG (PMID 17992261)

Palmitoyl Coenzyme A results in decreased expression of protein:
- HNF4A, SHBG (PMID 17992261)

Interactions in context:
- DGAT1 protein results in increased metabolism of [Palmitoyl Coenzyme A co-treated with Vitamin A] (PMID 16214399)
- Palmitoyl Coenzyme A binds to and results in decreased activity of GSTA1 protein (PMID 10542059)
- Palmitoyl Coenzyme A binds to and results in increased activity of PPARA protein (PMID 11139385)
- Palmitoyl Coenzyme A binds to and results in increased activity of PPARG protein (PMID 11139385)
